Cholesterol biosynthesis 2 in Haemonchus contortus
Subsystem of Haecon_GEMv05, a genome-scale metabolic model of Haemonchus contortus. It holds 1 reaction and 1 gene.

1. lanosterol D24-reductase, EC 1.3.1.72
   5alpha-cholesta-7,24-dien-3beta-ol + H+ + NADPH => lathosterol + NADP+  (cytosol)
   Genes: V3C99_011012
   Evidence: PMID 7946524